Curated chemical-gene interactions, Comparative Toxicogenomics Database
Organism: Myodes glareolus

The compound results in increased expression of mRNA:
- CYP1A1, CYP2A5 (PMID 22213473)

Compound: Tetrachlorodibenzodioxin (MeSH D013749)
